Retinal Glutamate Neurotransmission: From Physiology to Pathophysiological Mechanisms of Retinal Ganglion Cell Degeneration
Retinal Glutamate Neurotransmission: From Physiology to Pathophysiological Mechanisms of Retinal Ganglion Cell Degeneration. Isabella Boccuni, et al. Life (Basel). 2022 May;12(5):638. PMC9147752, F2

Schematic comparison of the physiological and pathophysiological cellular mechanisms induced by glutamate release at the retinal ganglion cell (RGC) synapse. In response to light stimulation, glutamate is readily released from the presynaptic ribbon of bipolar cells onto their postsynaptic partners. Under physiological conditions, the initial AMPA receptor-mediated membrane depolarization increases the opening probability of the NMDA receptors, inducing a temporary intracellular calcium influx. Calcium can be also released through inositol 1,4,5-trisphosphate receptors (IP3R) and the ryanodine receptors (RyR) expressed on the endoplasmic reticulum membrane. Functional mitochondrial metabolism efficiently contributes to intracellular calcium homeostasis, for instance, through the supply of ATP allowing calcium reuptake by Sarco-Endoplasmic Reticulum Calcium ATPase (SERCA) and extrusion of calcium to the extracellular space through the sodium-calcium ATPase. In addition, calcium is extruded by the sodium-calcium exchanger (NCX) using the physiological sodium gradient, and calcium-binding proteins buffer calcium, limiting its spatio-temporal availability. mGluR1 is associated with the scaffolding protein Homer-1a, which can, together with NMDA receptor-mediated synaptic calcium influx, contribute to pro-survival signalling pathways including PIK3/Akt/mTOR and CAMKII/CREB. Phosphorylated CREB translocates to the nucleus where it functions as a transcription factor of the immediate early genes (IEGs). Glutamate reuptake by EAAT1 expressed on Müller glia and by EAAT2 expressed on bipolar cells, allows for rapid glutamate clearance at the synaptic cleft. Physiological glutamate metabolism in Müller glia allows recycling of the neurotransmitter by glutamine synthase which transforms glutamate to glutamine using ATP. Prolonged exposure to glutamate under pathophysiological conditions, induces intracellular calcium overload by overstimulating glutamate receptors including calcium-permeable (CP)-AMPA receptors and destabilising the membrane potential resulting in reverse activity of NCX. Prolonged NMDA receptor-mediated calcium influx, and mGluR1 interaction with the isoform Homer-1c, cause calcium-induced calcium release (CICR) from endoplasmic reticulum calcium stores, exacerbating calcium dyshomeostasis and triggering mitochondrial dysfunction and energy failure. Hence, reduced ATP availability limits the capability of SERCA and the sodium-calcium ATPase to extrude intracellular calcium. In addition, NMDA receptor overstimulation leads to mitochondrial fragmentation and to the production of nitric oxide (NO) which in turn both enhance NMDA receptor activity. Calcium overload and the unfolded protein response (UPR) promote the pro-apoptotic signalling pathway of p38/JNK and inhibit pro-survival ones, and the phosphorylation and activation of the c-Jun/Fos transcription factor results in transcription of pro-apoptotic genes such as C/EBP Homologous Protein (CHOP). Under pathophysiological conditions, glutamate clearance is impaired because of downregulation of Müller glial glutamate transporters and their metabolic failure, resulting in ROS production and reduction of mitochondrial ATP production. This results in glutamate spill-over from the synaptic to the extrasynaptic space, activating extrasynaptic NMDA receptors and promoting neuronal degeneration through a myriad of downstream mechanisms []. These include calpain activation and activation of the caspase-mediated apoptotic pathway as a result of cytochrome c (Cytc) release from mitochondria.

Candidate Homo sapiens genes, from OCR of the figure and alias matching: NACA, MTOR, FOS, JUN, TRPM4
